Class: enzyme

Ligands:
1. BI-9564 (inhibitor, inhibition; pKd 6.6; human)
2. LP99 (inhibitor, inhibition; pKd 6.0; human; PMID 25864491)
3. TP-472 (inhibitor, inhibition, selective; pIC50 6.5; human)

Target: bromodomain containing 7
Family: Bromodomain kinase (BRDK) family
Genes: human BRD7; mouse Brd7; rat Brd7